Receptor: Tram1
Organism: Mus musculus
Protein name: Translocating chain-associated membrane protein 1

Ligands in cell-cell communication lists:
1. Prl (Prolactin): listed by NicheNet v1; predicted